PHF11 (Homo sapiens): relations recorded in Comparative Toxicogenomics Database
Pathway Commons computed the links between genes from records about chemicals. Many just mean that two genes share a chemical or a treatment in the cited papers.

PHF11 has its expression controlled by ESR2 [PMID 19059307]; INS [PMID 28628672]; NOG [PMID 27188386].
PHF11 is affected by (-)-demecolcine [PMID 23649840]; (-)-epigallocatechin 3-gallate [PMID 22079256]; 3-isobutyl-1-methyl-7H-xanthine [PMID 28628672]; 5-aza-2'-deoxycytidine [PMID 21095227]; CGP 52608 [PMID 28238834]; Copper [PMID 20971185]; Resveratrol [PMID 23557933]; Vincristine [PMID 23649840]; acrolein [PMID 32699268]; all-trans-retinoic acid [PMID 21934132, 33167477]; alpha-pinene [PMID 32699268]; benzo[a]pyrene [PMID 27901495]; bisphenol A [PMID 19371625, 34947998]; bisphenol F [PMID 28628672]; chromium(6+) [PMID 30690063]; copper(II) sulfate [PMID 19549813]; crocidolite asbestos [PMID 29523930]; cyclosporin A [PMID 25562108]; dexamethasone [PMID 28628672]; dorsomorphin [PMID 27188386]; doxorubicin [PMID 29803840]; ethyl methanesulfonate [PMID 23649840]; formaldehyde [PMID 23649840]; indometacin [PMID 28628672]; methyl methanesulfonate [PMID 23649840].
PHF11 is affected by nickel atom [PMID 24768652, 25583101]; ozone [PMID 32699268]; paracetamol [PMID 21420995, 26690555, 33387578]; potassium chromate [PMID 22079256, 22714537]; raloxifene hydrochloride [PMID 19059307]; sodium arsenite [PMID 34032870]; sunitinib [PMID 31533062]; tamoxifen [PMID 19059307]; temozolomide [PMID 31758290]; trichostatin A [PMID 24935251, 26272509, 27188386]; urethane [PMID 28818685]; valproic acid [PMID 23179753, 24935251, 25192806, 25979313, 28001369, 29154799]; volatile organic compound [PMID 32699268]; vorinostat [PMID 18769122, 22083351]; zearalenone [PMID 19371625].
PHF11 is in a complex with RORA.